Pathway figure: Wedelolactone enhances osteoblastogenesis by regulating Wnt/Beta-catenin signaling pathway but suppresses osteoclastogenesis by NFKB/c-fos/NFATc1 pathway
Paper: Wedelolactone enhances osteoblastogenesis by regulating Wnt/β-catenin signaling pathway but suppresses osteoclastogenesis by NF-κB/c-fos/NFATc1 pathway. Yan-Qiu Liu, et al. Sci Rep. 2016;6:32260. PMC4997609, Figure 6
Automatic matches of the figure's words to Homo sapiens gene names (unchecked): GSK3B, CTNNB1, RUNX2, NFATC1

Caption: . Graphical representation of the dual functional role of wedelolactone in osteoblastogenesis and osteoclastogenesis.
